probable biotin biosynthesis protein bioH (PA0502); also called bioH

Organism: Pseudomonas aeruginosa PAO1
Location: Cytoplasmic